Text mining of the figure suggests these Homo sapiens genes: TNF, TLR2, BTK, NFATC1, LYN, TLR9, TLR7
Text mining of the figure suggests these Mus musculus genes: Tnf, Tlr2, Btk, Nfatc1, Lyn, Tlr9, Tlr7

Caption: Potential regulatory manner of RP105 in activating osteoclastogenesis of bone marrow macrophages. RP105 promotes the differentiation of bone marrow macrophages into osteoclasts with different “signaling-competent” partners. As a result, there’re three potentially regulate manner of RP105 in the differentiation process: (1) TLR2 works as a “signaling-competent” of RP105 () and forms RP105/TLR2/Btk axis to up-regulate PI3K p110δ to activate the PI3K-Akt as well as promotes production of TNF and activation of NF-κB pathways (; ); (2) Pim-1L works another “signaling-competent” of RP105 () and stimulate expression of NFATc1 through JAK/STAT pathway () and activate Akt to promote PI3K-Akt signaling pathway (); (3) RP105 also could inhibit TLR7 and TLR9 signaling and the downstream Lyn/SHP-1/2 manner, which activate Ca2+signaling pathway and promote cell-cell fusion (). Figure was created using BioRender.com.
Paper: The Potential Role of RP105 in Regulation of Inflammation and Osteoclastogenesis During Inflammatory Diseases. Zhou Fan, et al. Front Cell Dev Biol. 2021;9:713254. PMC8369417, F5
Pathway figure: Potential Role of RP105 in Regulation of Inflammation and Osteoclastogenesis During Inflammatory Diseases
